Signed pathway graph from Reactome. Organism: Homo sapiens.

- 4-Aminobutylate activates or gives rise to (+) GABAB receptors:GABA
- CaR:calcium is a complex of CASR, Ca2+
- GABAB receptors activates or gives rise to (+) GABAB receptors:GABA
- GPRC6A receptor:GPRC6A ligands is a complex of GPRC6A, Calcium
- Metabotropic glutamate receptors:L-Glutamate is a complex of L-Glutamate, Metabotropic glutamate receptors

Genes (2): CASR, GPRC6A

Pathway: Class C/3 (Metabotropic glutamate/pheromone receptors)